Type: synthetic organic

Targets:
TRPV4 [Trpv4] (channel blocker, antagonist, selective; pIC50 6.5; mouse; PMID 26235950)
TRPV4 [TRPV4] (channel blocker, antagonist, selective; pIC50 6.2; human; PMID 26235950)

Ligand: RN-9893